Receptor: SLC22A1
Organism: Homo sapiens
Protein name: Solute carrier family 22 member 1

Ligands in cell-cell communication lists:
Acetylcholine: listed by MEBOCOST; metabolite transporter
Choline: listed by MEBOCOST; metabolite transporter
Estradiol: listed by MetaLinksDB; metabolite inhibition; score 744
Ibuprofen: listed by MetaLinksDB; metabolite inhibition; score 700
Indomethacin: listed by MetaLinksDB; metabolite inhibition; score 722
Ketoprofen: listed by MetaLinksDB; metabolite inhibition; score 774
Norepinephrine: listed by MEBOCOST; metabolite transporter
Prazosin: listed by MetaLinksDB; metabolite inhibition; score 763
Progesterone: listed by MetaLinksDB; metabolite inhibition; score 768
Prostaglandin E2: listed by MEBOCOST; metabolite transporter
Prostaglandin F2a: listed by MEBOCOST; metabolite transporter
Serotonin: listed by MEBOCOST; metabolite transporter
Spermine: listed by MEBOCOST; metabolite transporter